Category: Intermediate macrophages
Organism: Homo sapiens
Source: CellTypist, cell subtype

Members (8):
CCL2, IGHE, IL22, OR2A25, PAGE5, SPP1, TCL1B, TNIP3